# HECTD1 (HECT domain E3 ubiquitin protein ligase 1)

Organism: Homo sapiens
Source: UbiBrowser, known E3 ligase substrates

E3 family: HECT

Substrates (4):
- HSP90AA1 (heat shock protein 90 alpha family class A member 1): HECD1_HUMAN: Mediates 'Lys-63'-linked polyubiquitination of HSP90AA1; PMID 22431752
- MACF1 (microtubule actin crosslinking factor 1): The E3 Ubiquitin Ligase HectD1 Suppresses EMT and Metastasis by Targeting the +TIP ACF7 for Degradation; PMID 29386124
- PIP5K1C (phosphatidylinositol-4-phosphate 5-kinase type 1 gamma): PMID 23572508
- SNAI1 (snail family transcriptional repressor 1): On the whole, the data of the present study indicated that HECTD1 serves as an E3 ubiquitin ligase to mediate the stability of SNAIL proteins.; PMID 32319576
